Organism: Burkholderia phymatum STM815
Source: RegPrecise 3
Regulator type: Transcription factor
Size: 1 genes in 1 operons
Method: comparative genomics reconstruction; positions are relative to the first gene's start codon

Regulated operons:
Operon Bphy_3122
  Site: CCAGATACAGCCGA-(11)-AGCGGAACAGAGCA-(17)-AGCGGTGCAGATTC-(9)-GAGTCTGTTGTGTT at -171 (score 19)
  Bphy_3122: hypothetical protein

Regulon: Bamb_3558 regulon
Regulator family: GntR/MocR
Regulator locus tag: Bphy_3121
Regulog: Bamb_3558 - Burkholderia
